Camphene, a Plant Derived Monoterpene, Exerts Its Hypolipidemic Action by Affecting SREBP-1 and MTP Expression
Camphene, a Plant Derived Monoterpene, Exerts Its Hypolipidemic Action by Affecting SREBP-1 and MTP Expression. Ioanna Vallianou, et al. PLoS One. 2016;11(1):e0147117. PMC4718691, F4

. Incorporation of [14C]-acetate and [14C]-oleate in the biosynthetic pathway of triglycerides.

Text mining of the figure suggests these Homo sapiens genes: ACACA, ACACB, DGAT1, FAS
